Reaction: (1'S)-averantin,[reduced NADPH---hemoprotein reductase]:oxygen oxidoreductase (5'-hydroxylating)
KEGG reaction R10318

[Equation]
(1'S)-Averantin + [Reduced NADPH---hemoprotein reductase] + Oxygen <=> (1'S,5'R)-5'-Hydroxyaverantin + [Oxidized NADPH---hemoprotein reductase] + H2O

[Compounds]
- H2O (C00001, H2O)
- Oxygen (C00007, O2)
- [Reduced NADPH---hemoprotein reductase] (C03024)
- [Oxidized NADPH---hemoprotein reductase] (C03161)
- (1'S)-Averantin (C20499, C20H20O7)
- (1'S,5'R)-5'-Hydroxyaverantin (C20501, C20H20O8)

[Substrate-product pairs]
- (1'S)-Averantin / (1'S,5'R)-5'-Hydroxyaverantin (RC01710)

[Pathways]
- Aflatoxin biosynthesis (map00254)
- Biosynthesis of secondary metabolites (map01110)

[Modules]
- Aflatoxin biosynthesis, malonyl-CoA => aflatoxin B1 (M00937)

[Enzymes]
- averantin hydroxylase (EC 1.14.14.116)
- Transferred to 1.14.14.116 (EC 1.14.13.174)

[Orthologs]
- averantin hydroxylase (AVNA, CYP60A1, K17645)

[Cross-references]
- RHEA: 35578
